Candidate Homo sapiens genes, from OCR of the figure and alias matching: ARF5

Caption: The regulation network of phytohormones on root hair initiation and elongation in Arabidopsis. GL2 inhibits the expression of ROOT HAIR DEFECTIVE 6 (RHD6) and RHD6 LIKE1 (RSL1), which are positive regulators of root hair initiation and elongation. RHD6 and RSL1 promote the expression of RSL2 and RSL4, which in turn promote root hair elongation by upregulating the expression of elongation genes. JAZ protein, a repressor of JA signal transduction, inhibits RHD6 transcription and interferes with the interaction between RHD6 and RSL1. JAZ protein also inhibits the transcription of EIN3 and EIL1 in the ethylene signaling pathway. EIN3/EIL1 can form a complex with RHD6/RSL1 to promote root hair initiation, and EIN3 binds to the promoter region of RSL4 to promote its transcription. The auxin response factor ARF5 also binds to the RSL4 promoter region to induce RSL4 expression, and the auxin response factor ARF7 and ARF19 bind to the promoter region of ERU to induce ERU expression. GA negatively regulates the expression of root hair elongation genes through DELLA-mediated signal transduction. ABA induces the accumulation of OBP4 protein, and OBP4 binds to the RSL2 promoter region to inhibit RSL2 expression. ABA also induces the expression of AtOXI1 and other root hair initiation-related genes by H2O2 production. CK can promote root hair elongation by promoting RSL4 expression. SL induces root hair elongation-related gene expression through the MAX2-mediated signal transduction pathway. BR negatively regulates the expression of root hair elongation-related genes. →, positive regulation; ┤, negative regulation. JA, jasmonate; ETH, ethylene; CK, cytokinin; GA, gibberellin; BR, brassinosteroid; SL, strigolactone; and ABA, abscisic acid.
Paper: Regulation of Phytohormones on the Growth and Development of Plant Root Hair. Mengxia Li, et al. Front Plant Sci. 2022;13:865302. PMC8988291, F2
Pathway figure: Phytohormones on the Growth and Development of Plant Root Hair
